# Map3k7 (mitogen-activated protein kinase kinase kinase 7)

Organism: Mus musculus
Source: PhosphoSitePlus regulatory sites

Modified sites with a known effect (6):
- T184 phosphorylation: GTACDIQtHMTNNKG | domain PK_Tyr_Ser-Thr | function: activity, induced; molecular association, regulation | process: apoptosis, induced; signaling pathway regulation | protein binding: TAB2 (induced); TRAF6 (induced) | note: Phosphorylation of JNK, p38 and IkB (subsequent degradation) | PMID 30626936
- T187 phosphorylation: CDIQTHMtNNKGSAA | domain PK_Tyr_Ser-Thr | function: activity, induced; molecular association, regulation | process: apoptosis, induced; signaling pathway regulation | protein binding: TAB2 (induced); TRAF6 (induced) | note: Phosphorylation of JNK, p38 and IkB (subsequent degradation) | PMID 30626936
- S192 phosphorylation: HMTNNKGsAAWMAPE | domain PK_Tyr_Ser-Thr | function: phosphorylation; enzymatic activity, induced | protein binding: TAB1 (induced) | note: O-GlcNAc modi?cation TAK1 autophosphorylation | PMID 10702308; 27542620
- S412 phosphorylation: NGQPRRRsIQDLTVT | function: activity, induced; enzymatic activity, induced; phosphorylation | process: cell differentiation, altered; transcription, induced; signaling pathway regulation; transcription, altered | note: signaling node linking MAPK and NF-kB pathways, enhances phosphorylation of MAPKs; induces NFKB activity and hence IKK? phosphorylation | PMID 15647289; 32108376; 35803916
- S427 O-GlcNAc: GTEPGQVsSRSSSPS | function: phosphorylation; enzymatic activity, induced | process: apoptosis, inhibited; cytoskeletal reorganization | note: O-GlcNAc modi?cation TAK1 autophosphorylation ; macrophage polarization, NF-?B activation and cytokine release | PMID 27542620
- S439 phosphorylation: NGQPRRRsIQDLTVT | function: activity, induced; molecular association, regulation | process: apoptosis, induced; signaling pathway regulation | protein binding: TAB2 (induced); TRAF6 (induced) | note: Phosphorylation of JNK, p38 and IkB (subsequent degradation) | PMID 30626936

Protein type: EC 2.7.11.25; KINASE; Kinase, protein; Protein kinase, Ser/Thr (non-receptor); Protein kinase, TKL
UniProt: Q62073
